An enzyme

## Reaction
  ginsenoside Rb1 + 2 H2O = ginsenoside Rg3 + 2 D-glucopyranose (overall reaction)
  (1a) ginsenoside Rb1 + H2O = ginsenoside Rd + D-glucopyranose
  (1b) ginsenoside Rd + H2O = ginsenoside Rg3 + D-glucopyranose

## Substrates
  ginsenoside Rb1; H2O; ginsenoside Rd

## Products
  ginsenoside Rg3; D-glucopyranose; ginsenoside Rd

This enzyme is ginsenoside Rb1 beta-glucosidase.
EC 3.2.1.192
Class: Hydrolases > Glycosylases > Glycosidases, i.e. enzymes that hydrolyse O- and S-glycosyl compounds
Systematic name: ginsenoside Rb1 glucohydrolase

## Comment
  Ginsenosidases catalyse the hydrolysis of glycosyl moieties attached to the C-3, C-6 or C-20 position of ginsenosides. They are specific with respect to the nature of the glycosidic linkage, the position and the order in which the linkages are cleaved. Ginsenoside Rb1 beta-glucosidase specifically and sequentially hydrolyses the 20-[beta-D-glucopyranosyl-(1->6)-beta-D glucopyranosyloxy] residues attached to position 20 by first hydrolysing the (1->6)-glucosidic bond to generate ginsenoside Rd as an intermediate, followed by hydrolysis of the remaining 20-O-beta-D-glucosidic bond.

## History
  EC 3.2.1.192 created 2014

## References
  Yan Q et al. Purification method improvement and characterization of a novel ginsenoside-hydrolyzing beta-glucosidase from Paecilomyces Bainier sp. 229. Biosci Biotechnol Biochem 72:352-9 (2008) PMID:18256474
